Relations of Homo sapiens LINC00410 in Comparative Toxicogenomics Database, through Pathway Commons

LINC00410 is affected by 17beta-estradiol [PMID 31614463]; Arsenic [PMID 28242323]; propanal [PMID 26079696].